Left side:
- fumarate [fumarate(2−)] (outside): CHEBI:29806; formula C4H2O4, charge -2; SMILES O=C([O-])/C=C/C(=O)[O-]
- 3 x Na(+) [sodium(1+)] (outside): CHEBI:29101; formula Na, charge 1; SMILES [Na+]
Right side:
- fumarate [fumarate(2−)] (inside): CHEBI:29806; formula C4H2O4, charge -2; SMILES O=C([O-])/C=C/C(=O)[O-]
- 3 x Na(+) [sodium(1+)] (inside): CHEBI:29101; formula Na, charge 1; SMILES [Na+]
Reaction SMILES (left to right): O=C([O-])/C=C/C(=O)[O-].[Na+].[Na+].[Na+]>>O=C([O-])/C=C/C(=O)[O-].[Na+].[Na+].[Na+]
Status: approved, transport across a membrane, chemically balanced.

Enzymes curated in Swiss-Prot (7 proteins, 4 organisms):
- Homo sapiens (Human): SLC13A2, Solute carrier family 13 member 2 (Q13183; experimental; PMID:10894787, PMID:9668069); SLC13A3, Na(+)/dicarboxylate cotransporter 3 (Q8WWT9; experimental; PMID:15561973)
- Mus musculus (Mouse): Slc13a3, Na(+)/dicarboxylate cotransporter 3 (Q91Y63; experimental; PMID:11287335); Slc13a2, Solute carrier family 13 member 2 (Q9ES88; by similarity)
- Oryctolagus cuniculus (Rabbit): SLC13A2, Solute carrier family 13 member 2 (Q28615; by similarity)
- Rattus norvegicus (Rat): Slc13a2, Solute carrier family 13 member 2 (P70545; curator inference; PMID:9691021); Slc13a3, Na(+)/dicarboxylate cotransporter 3 (Q9Z0Z5; by similarity)

Literature: PMID:10794676, PMID:11287335, PMID:10894787, PMID:15561973

These participants make up RHEA:71931: fumarate(out) + 3 Na(+)(out) = fumarate(in) + 3 Na(+)(in)
